Organism: Homo sapiens
Source: miRTarBase
Content: experimentally tested microRNA to target interactions; genes are those of the organism named

Weak evidence from HITS-CLIP, PMID 19536157 (35):
- KLF2 (KLF transcription factor 2)
- HSD11B1L (hydroxysteroid 11-beta dehydrogenase 1 like)
- VDR (vitamin D receptor)
- UNC13A (unc-13 homolog A)
- DMRTB1 (DMRT like family B with proline rich C-terminal 1)
- RNF187 (ring finger protein 187)
- HRNR (hornerin)
- ASCL5 (achaete-scute family bHLH transcription factor 5)
- PNMA3 (PNMA family member 3)
- SACK1F (scaffolding CK1 anchoring protein F)
- HACD4 (3-hydroxyacyl-CoA dehydratase 4)
- TENM4 (teneurin transmembrane protein 4)
- LMTK2 (lemur tail kinase 2)
- SOX9 (SRY-box transcription factor 9)
- ZNF490 (zinc finger protein 490)
- CLMN (calmin)
- TMEM178B (transmembrane protein 178B)
- IL5 (interleukin 5)
- LRATD1 (LRAT domain containing 1)
- SRD5A1 (steroid 5 alpha-reductase 1)
- FAM13B (family with sequence similarity 13 member B)
- GRAMD1B (GRAM domain containing 1B)
- PPP1R3E (protein phosphatase 1 regulatory subunit 3E)
- SIT1 (signaling threshold regulating transmembrane adaptor 1)
- MMP2 (matrix metallopeptidase 2)
- GTF2F2 (general transcription factor IIF subunit 2)
- PIGQ (phosphatidylinositol glycan anchor biosynthesis class Q)
- FAM107A (family with sequence similarity 107 member A)
- TLCD2 (TLC domain containing 2)
- RNF150 (ring finger protein 150)
- BTNL9 (butyrophilin like 9)
- KLHL11 (kelch like family member 11)
- KIFC3 (kinesin family member C3)
- WNT4 (Wnt family member 4)
- BTBD9 (BTB domain containing 9)

Weak evidence from HITS-CLIP, PMID 23313552 (1):
ENTREP3

Weak evidence from HITS-CLIP, PMID 23824327 (142):
SLIT1, DCAF7, BMPR1B, ZBTB26, IKBKE-AS1, VN1R1, RAB13, GRIK3, CENPN, ATP6AP1L, ZNF629, RRP1B, BUD23, QTRT1, ZSCAN16, STXBP5L, GRID1, MYOCD, ZNF48, SLC25A32, CAV1, LRRC47, ZNF664, HMGB1, CD226,
FCRL4, FER, SRSF7, MSX2, CCDC85C, ZWILCH, ADD1, SPAG16, GLO1, AREL1, ARPC2, NCS1, NLRP9, ZNF831, LINC00598, PEA15, PHF21B, SLC22A6, MRM3, CRB2, DYM, RCAN1, SNW1, EXOC7, CA8,
ATP2B3, LRIG1, GBX2, ADRA2B, TNFRSF13C, SLC38A5, CASTOR2, F2RL3, GRIN2B, SMAD6, SLC43A2, UBE2Z, SYNGR1, SLC25A4, HOXA13, DCTN5, HAPSTR1, LSAMP, SMYD4, TAFAZZIN, FBXO42, CILP2, PRX, ZBTB20, TENM3,
ARID3A, ARRDC3, AGPAT4, DIP2C, SLX4, SP1, DUSP4, SEC63, FAM221B, WDR3, PKD1, C2CD2, PRR15, CD84, MT1A, SNAI2, TMEM132C, TNFSF15, ITPKB, SLC6A4, EXTL3, TRPC4AP, ZCCHC8, BAHD1, SAMD12,
BIRC5, SVOP, SIGLEC10, MICALL1, DNASE1L3, GORASP1, SH3PXD2A, CHRFAM7A, SND1, ZNF652, UFM1, S1PR1, WASF2, GABRG2, ATXN7L3, XIAP, SPTA1, CDH8, SOX17, HSPA2, CELSR3, SMARCE1, DDR2, THEM4, SERPINA4,
APOL6, CMKLR1, NODAL, BCL9L, FADS1, MYO5A, DEPP1, MYO10, NDUFB5, PHF3, SSTR3, C1orf210, OXSR1, KCNJ6, AKAP13, CERT1, TBC1D16

Weak evidence from HITS-CLIP, PMID 24906430 (1):
- TNS1 (tensin 1)

Weak evidence from HITS-CLIP, PMID 27418678 (1):
- RTTN (rotatin)

Weak evidence from HITS-CLIP, PMID 28735896 (3):
CFAP20 DR1 ZFP36L2

Weak evidence from PAR-CLIP, PMID 20371350 (5):
- HCFC1 (host cell factor C1)
- JAML (junction adhesion molecule like)
- MSL2 (MSL complex subunit 2)
- NRBF2 (nuclear receptor binding factor 2)
- ZNF468 (zinc finger protein 468)

Weak evidence from PAR-CLIP, PMID 21572407 (2):
MAP2K4, STK11IP

Weak evidence from PAR-CLIP, PMID 22012620 (11):
- AMOTL1 (angiomotin like 1)
- B3GAT2 (beta-1,3-glucuronyltransferase 2)
- CSGALNACT1 (chondroitin sulfate N-acetylgalactosaminyltransferase 1)
- GTPBP10 (GTP binding protein 10)
- MFN2 (mitofusin 2)
- MID1 (midline 1)
- MTARC1 (mitochondrial amidoxime reducing component 1)
- NRL (neural retina leucine zipper)
- PLGRKT (plasminogen receptor with a C-terminal lysine)
- TBL1XR1 (TBL1X/Y related 1)
- TXLNG (taxilin gamma)

Weak evidence from PAR-CLIP, PMID 22100165 (1):
UQCC6

Weak evidence from PAR-CLIP, PMID 22291592 (2):
SLC12A7 ARF6

Weak evidence from PAR-CLIP, PMID 23446348 (6):
- KCNJ4 (potassium inwardly rectifying channel subfamily J member 4)
- NSD1 (nuclear receptor binding SET domain protein 1)
- NSFL1C (NSFL1 cofactor)
- PPM1A (protein phosphatase, Mg2+/Mn2+ dependent 1A)
- TMEM151B (transmembrane protein 151B)
- TXNIP (thioredoxin interacting protein)

Weak evidence from PAR-CLIP, PMID 23592263 (10):
- PLCXD3 (phosphatidylinositol specific phospholipase C X domain containing 3)
- ENDOD1 (endonuclease domain containing 1)
- MKNK2 (MAPK interacting serine/threonine kinase 2)
- FAM13C (family with sequence similarity 13 member C)
- HMOX1 (heme oxygenase 1)
- CAMK4 (calcium/calmodulin dependent protein kinase IV)
- MAPK1 (mitogen-activated protein kinase 1)
- ATL3 (atlastin GTPase 3)
- TMTC1 (transmembrane O-mannosyltransferase targeting cadherins 1)
- PTCD3 (pentatricopeptide repeat domain 3)

Weak evidence from PAR-CLIP, PMID 23708386 (2):
HOXC8, SH3PXD2B

Weak evidence from PAR-CLIP, PMID 24398324 (2):
CCND1 MAT2A

Weak evidence from PAR-CLIP, PMID 26701625 (3):
RGP1 C2CD4C NR6A1

Weak evidence from PAR-CLIP, PMID 27292025 (4):
UBQLN4 EPHA6 JPT2 ELFN2

microRNA: hsa-miR-4691-5p
